Organism: Homo sapiens
Source: CollecTRI2
Regulator class: DNA-binding transcription factor
Content: signed links from curated resources and from text mining of abstracts (ExTRI2); counts in brackets are statements of an increase or a decrease

Repressed targets (1):
- FOS (Fos proto-oncogene, AP-1 transcription factor subunit): ExTRI2, NTNU Curated; PMID 1569959, 7629193

Targets with no sign in the literature, given a positive sign by the database's default rules (1):
- CDC37 (cell division cycle 37, HSP90 cochaperone): ExTRI2; PMID 31181782

Regulator: ZSCAN26 (zinc finger and SCAN domain containing 26)
